HDA1 (SGD:S000004966)
Organism: Saccharomyces cerevisiae S288C
Type: Gene Ontology causal activity model

Annotated activities:
- HDA1 has chromatin binding [direct assay: PMID 16415367]
- HDA1 acts in negative regulation of transcription by RNA polymerase II [genetic interaction, mutant phenotype: PMID 11172717, PMID 17974563]
- HDA1 acts in positive regulation of transcription by RNA polymerase II [mutant phenotype: PMID 17706600]
- HDA1 has zinc ion binding [automatically integrated combinatorial: PMID 30358795]
Other statements:
- HDA1 (contributes to histone deacetylase activity) [direct assay: PMID 19573535]
- HDA1 (part of HDA1 complex) [direct assay: PMID 8962081]